Gene expression and 14C fatty acids production in LC-PUFA synthesis pathway of liver between knockout (KO) and wildtype (WT) salmon
CRISPR/Cas9-mediated ablation of elovl2 in Atlantic salmon (Salmo salar L.) inhibits elongation of polyunsaturated fatty acids and induces Srebp-1 and target genes. Alex K. Datsomor, et al. Sci Rep. 2019;9:7533. PMC6525179, F5

Gene expression and 14C fatty acids production in LC-PUFA synthesis pathway of liver between knockout (KO) and wildtype (WT) salmon. The LC-PUFA biosynthesis pathway is shown in the middle. Figures on the left indicate expression of elongase and desaturase genes in log2 count per million (Log2 CPM) between KO and WT salmon fed either low-PUFA diet (low) or standard (std) diet. Asterisks indicates differentially expressed gene (q < 0.05) between KO and WT salmon. The expression of Δ6fad-c and elovl4 genes was not shown in the figure because their expression in liver is very low (Log2 CPM < 1). Gene expression analysis was performed using n = 18 elovl2 KO + n = 18 WT fed low PUFA diet, and n = 11 each of elovl2 KO and WT fed standard diet. The right figures show the percentage recovery of radioactivity in n-3 LC-PUFA from cellular total lipids after incubation 1–14C-18:3n-3 on hepatocytes from salmon fed low and std diets for 108 days. Two-way ANOVA was applied, and asterisks indicates significant (p < 0.05) differences in recovery of radioactivity in the fatty acid between KO and WT salmon with n = 3. No significance (p > 0.05) was observed between low and std diets, nor between the interactions (Diet*Ko). Statistical differences between WT and elovl2 KO under two diets is denoted by different letters.

Candidate Homo sapiens genes, from OCR of the figure and alias matching: ELOVL2, ELOVL4, CPM
